bromovanin
Homo sapiens, Comparative Toxicogenomics Database, MeSH C515564

Bromovanin results in increased expression of protein:
- ACTN1, ACTN4, ANXA2, ARPC2, C20orf204, CALM2, CAPZA1, CBX3, CCT8, CLIC4, DDX39A, DDX39B, DDX3X, DDX3Y, DHX8, DNM2, EEF2, EIF5A, EIF5A2, FEN1, FKBP4, FUBP3, G3BP1, GNB2, HMGA1, HNRNPA1, HNRNPA1P10, HNRNPC, HNRNPDL, HNRNPR, HSP90AA1, HSP90AB1, HSP90B1, HSPA1B, HSPA2, HSPA8, ISY1, KRT4, KRT8, LMNA, LMNB1, MRFAP1, NUCLEOLIN, NDUFS3, PDIA6, PHB1, PPIA, RACK1, RBM8A, RPSAP15, SF3A1, SND1, SYNCRIP, THOC6, TUBA1A, TUBA1C, TUBA3D, TUBA3E, TUBA8, YWHAB, YWHAG, YWHAH, YWHAQ, YWHAZ, ZNF224, ZNF540 (PMID 21419150)

Bromovanin results in decreased expression of protein:
- ALB, ANKLE2, ATP5F1A, CACYBP, CCDC170, CCDC88B, CCNE1, CCT6A, CLTB, DDX17, DDX5, DSTN, ECH1, EEF1A1, EEF1B2, ENAH, FAM50A, FAM50B, FOXM1, GAPDH, GMPS, HNRNPA3, HNRNPH2, HNRNPL, IHO1, ITPR1, KRT10, KRT2, KRT6A, KRT72, KRT77, KRT9, MDH2, NACA, NONO, NPM1, PABPC1, PAF1, PDCD6IP, PDIA3, PGK1, PGK2, PKM, PLEC, PSMC2, PYGM, RAD23B, RCC1, SEPTIN11, SEPTIN7, SERBP1, SFPQ, SH3D19, SMARCE1, SNRNP70, SNRPA1, SPAG9, TAGLN2, TCP1, UFD1, WARS1 (PMID 21419150)

Bromovanin results in increased expression of protein modified form:
- PLK1 (PMID 21419150)
